RbkR regulon
Thermococcus sibiricus MM 739, RegPrecise 3

Biological process: Riboflavin biosynthesis
Effector: Flavin mononucleotide
Regulator family: [Other]
Regulator locus tag: TSIB_0978
Regulog: RbkR - Thermococcales
Regulator type: Transcription factor
Size: 1 genes in 1 operons
Method: comparative genomics reconstruction; positions are relative to the first gene's start codon

Regulated operons:
Operon ribU
  Site: ATATTCCAATTATGGAACAA at -61 (score 6)
  ribU (TSIB_0195): Substrate-specific component RibU of riboflavin ECF transporter
